# Arylamine N-acetyltransferase 1 variant (gene NAT1, UniProt Q6U7I7, HMDBP09148, locus 8p22)

Organism: Homo sapiens
Type: enzyme
General function: Involved in acetyltransferase activity
Domains: Acetyltransf_2 (PF00797)

## Associated metabolites
Aniline; 3-Aminosalicylic acid

## Gene Ontology
Function: catalytic activity; transferase activity; transferase activity, transferring acyl groups; transferase activity, transferring acyl groups other than amino-acyl groups; acyltransferase activity; acetyltransferase activity
Process: metabolic process